Selenocysteinyl-tRNA(Sec) biosynthesis in Aliarcobacter butzleri (strain RM4018) (Arcobacter butzleri)

Class: Aminoacyl-tRNA biosynthesis

Sub-pathway: L-seryl-tRNA(Sec) from L-serine and tRNA(Sec)
Step 1 of 1: Serine--tRNA ligase, gene serS (Abu_0345), UniProt A8ERP6, EC 6.1.1.11
  tRNA(Ser) + L-serine + ATP = L-seryl-tRNA(Ser) + AMP + diphosphate + H(+) [RHEA:12292]
  tRNA(Sec) + L-serine + ATP = L-seryl-tRNA(Sec) + AMP + diphosphate + H(+) [RHEA:42580]
  Location: Cytoplasm
  Evidence for the pathway: by sequence model

Sub-pathway: selenocysteinyl-tRNA(Sec) from L-seryl-tRNA(Sec) (bacterial route)
Step 1 of 1: L-seryl-tRNA(Sec) selenium transferase, gene selA (Abu_1524), UniProt A8EV04, EC 2.9.1.1
  L-seryl-tRNA(Sec) + selenophosphate + H(+) = L-selenocysteinyl-tRNA(Sec) + phosphate [RHEA:22728]
  Cofactors: pyridoxal 5'-phosphate
  Location: Cytoplasm
  Function: Converts seryl-tRNA(Sec) to selenocysteinyl-tRNA(Sec) required for selenoprotein biosynthesis.
  Evidence for the pathway: by sequence model
